Organism: Homo sapiens

Receptors in cell-cell communication lists:
1. CCR3 (C-C chemokine receptor type 3): listed by Kirouac 2010

Ligand: CCL11 (Eotaxin)